Acetylcholinesterase Inhibition leading to Acute Mortality via Impaired Coordination & Movement​
Adverse outcome pathway 312, AOP-Wiki. Short name: AChE inhibition - acute mortality via predation

Events in order:
1. Molecular initiating event: Acetylcholinesterase (AchE) Inhibition [cellular level]
2. Key event: Acetylcholine accumulation in synapses [cellular level]
3. Key event: Increased Cholinergic Signaling [organ level]
4. Key event: Impaired coordination and movement [individual level]
5. Adverse outcome: Increased Mortality [population level]
6. Adverse outcome: Decrease, Population growth rate [population level]

Causal links:
- Acetylcholinesterase (AchE) Inhibition leads to Acetylcholine accumulation in synapses (adjacent)
- Acetylcholine accumulation in synapses leads to Increased Cholinergic Signaling (adjacent)
- Increased Cholinergic Signaling leads to Impaired coordination and movement (adjacent)
- Impaired coordination and movement leads to Increased Mortality (adjacent)
- Increased Mortality leads to Decrease, Population growth rate (adjacent)
- Acetylcholinesterase (AchE) Inhibition leads to Increased Cholinergic Signaling (non-adjacent)
- Acetylcholinesterase (AchE) Inhibition leads to Impaired coordination and movement (non-adjacent)
- Impaired coordination and movement leads to Decrease, Population growth rate (non-adjacent)

Evidence for chemical initiation (Acetylcholinesterase (AchE) Inhibition):
- Organophosphate and carbamate insecticides are prototypical AChE inhibitors. The OP and carbamate pesticides were synthesized specifically to act as inhibitors of AChE, with OPs developed from early nerve agents (e.g., sarin) and carbamate pesticides based on the natural plant alkaloid physostigmine (Ecobichon 2001).
- A positive and significant correlation between the log of the Eserine IC50 (in vitro) for AChE inhibition and the log Km value for the AChE in the fish and crustacea species has been reported, explaining 92% of the variation in enzyme inhibition (Monserrat and Bianchini, 2001). Similar success was found in relating the rate constants for inhibition of AChE in housefly and the pseudo first-order hydrolysis rate constant for active forms of OPs (Fukuto 1990).
- The open literature includes many studies on vertebrate and invertebrate species that demonstrate a clear dependence of AChE activity on the dose or concentration of the substance with increased concentrations leading to an increase in the inhibition of AChE (e.g., fish ( Karen et al., 2001), birds (Hudson et al., 1984 (see dimethoate and disulfoton), Grue and Shipley 1984; and Al-Zubaidy et al., 2011); cladocera (Barata et al., 2004); nematodes (Rajini et al., 2008); rodents (Roberts et al., 1988; and mollusk (Bianco et al., 2011)).
- The open literature includes many studies on vertebrate and invertebrate species that demonstrate a clear relationship between increasing AChE inhibition as duration of exposure increases (e.g., amphibians ( Venturino et al., 2001); fish (Rao 2008; Ferrari et al., 2004); insects (Rose and Sparks 1984); birds (Ludke 1985; Grue and Shipley 1984); annelids (Reddy and Rao 2008); cladocera (Barata et al., 2004)).
- Rao et al. 2008 exposed the estuarine fish Oreochromis mossambicus to a 24 h LC50 concentration of chlorpyrifos and reported that it took 6 hr to reach >40% AChE inhibition and 24 hr to reach 90% AChE inhibition. It took >100 days to recover to normal AChE levels when fish were placed in clean water.
- A time course study of earthworms (Eisenis foetida) exposed to the 48 hr LC50 of profenofos found a significant relationship (between increases in percent inhibition of AChE and increase in time of exposure from 8-48 hrs (Chakra Reddy and Rao 2008).

Regulatory relevance (Increased Mortality):
Increased mortality is one of the most common regulatory assessment endpoints, along with reduced growth and reduced reproduction.

Regulatory relevance (Decrease, Population growth rate):
Maintenance of sustainable fish and wildlife populations (i.e., adequate to ensure long-term delivery of valued ecosystem services) is a widely accepted regulatory goal upon which risk assessments and risk management decisions are based.